Transport systems of one family in the Transporter Classification Database ().

Tumor necrosis factor alpha-induced protein 2 of 654 aas, TNFaip2 or M-Sec (Kimura et al. 2012).
  Example: TNFaip2 of Homo sapiens [Animal]
  Substrates: molecule
  Protein: TNFAIP2 (Q03169) - Tumor necrosis factor alpha-induced protein 2 - Homo sapiens (Human) - 1 TMS

Tumor necrosis factor, alpha-induced protein 2 of 587 aas and 0 TMSs.
  Example: TNF of Pteropus alpcto (Black flying fox)
  Protein: L5JR31 - Pteropus

TNF alpha induced protein 2 of 794 aas.
  Example: TNFα induced protein of Anas platyrhynchos (malard duck)
  Protein: U3IYW3 - Anas platyrhynchos

The entry described above is The Tunneling Nanotube (TNT) Family (TC 1.L.1).